SEPTIN3 (septin 3)
Signalling relations curated in SPIKE. Organism: Homo sapiens.

- Interacts with: WBP2 (IP) [PMID 16169070]; EIF6 (IP) [PMID 16169070]